choline degradation IV

Source: MetaCyc pathway diagram

Processes:
1. O2 + choline => hydrogen peroxide + betaine aldehyde
   catalysed by: CodA; choline oxidase
2. H2O + O2 + betaine aldehyde => hydrogen peroxide + glycine betaine + H+
   catalysed by: CodA; choline oxidase
3. H2O + betaine aldehyde + NAD+ <=> NADH + glycine betaine + 2 H+
   catalysed by: betaine aldehyde / aminoaldehyde dehydrogenase [peroxisome]; GbsA; betaine aldehyde dehydrogenase; BetB; α-aminoadipic semialdehyde dehydrogenase; BetB (needs or is activated by K+) (inhibited by p-chloromercuribenzoate, D-glyceraldehyde, butyrylcholine, phenylacetaldehyde, choline, N-monomethylethanolamine, trimethylacetaldehyde, Zn2+, N-dimethylethanolamine, benzaldehyde, acetaldehyde, Hg2+, tetramethylammonium, 3-methylbutanal); GbsA (needs or is activated by pro, NAD+, NADP+, glycine betaine, K+)
4. betaine aldehyde + H2O => betaine aldehyde hydrate

Identifier: PWY-7494
